Ligand: Ptprd
Organism: Mus musculus
Protein name: Receptor-type tyrosine-protein phosphatase delta

Receptors in cell-cell communication lists:
- Il1rap (Interleukin-1 receptor accessory protein): listed by ConnectomeDB2025; PMID 22357843, 25908590
- Il1rapl1 (Interleukin-1 receptor accessory protein-like 1): listed by ConnectomeDB2025; PMID 21926414, 25908590
- Lrrc4b (Leucine-rich repeat-containing protein 4B): listed by ConnectomeDB2025; inferred from the human pair; PMID 23345436
- Nlgn3 (Neuroligin-3): listed by ConnectomeDB2025; PMID 33758193
- Slitrk1 (SLIT and NTRK-like protein 1): listed by ConnectomeDB2025; inferred from the human pair; PMID 23345436
- Slitrk2 (SLIT and NTRK-like protein 2): listed by ConnectomeDB2025; PMID 23345436, 25989451
- Slitrk3 (SLIT and NTRK-like protein 3): listed by ConnectomeDB2025; inferred from the human pair; PMID 23345436